Pathway figure: Changes in flagellin glycosylation affect Campylobacter autoagglutination and virulence
Paper: Changes in flagellin glycosylation affect Campylobacter autoagglutination and virulence. Patricia Guerry, et al. Mol Microbiol. ;60(2):299-311. PMC1424674, F1
Text mining of the figure suggests these Homo sapiens genes: PAEP, PREP, PTPN22, SELP, IPO5

Caption: The enzymatic activity of the products of PseB (Cj1293) and PseC (Cj1294) have been described in Schoenhofen et al. 2005 and that of PseI (Cj1317c) by . Broken arrows indicate biosynthetic steps for which the respective enzymatic activities have still to be assigned to a campylobacter gene. The presumed activity of PseF is based on homology to the corresponding enzyme in the sialic acid biosynthetic pathway, NeuA ().
